Curated chemical-gene interactions, Comparative Toxicogenomics Database
Organism: Homo sapiens

The compound results in increased activity of protein:
- ABCB1 (PMID 23273999)

Compound: glaucine (MeSH C005004)
